Reaction: L-valine [side 1] + Na(+) [side 2] + L-tryptophan [side 2] = L-valine [side 2] + Na(+) [side 1] + L-tryptophan [side 1]
Mass and charge balanced. Transport between compartments.
Compounds:
- L-valine (MNXM199; chebi:57762), C5H11NO2, charge 0, SMILES CC(C)[C@H]([NH3+])C(=O)[O-]
- Na(+) (MNXM27; chebi:29101), Na, charge 1, SMILES [Na+]
- L-tryptophan (MNXM741553; chebi:57912), C11H12N2O2, charge 0, SMILES [NH3+][C@@H](CC1=CNC2=C1C=CC=C2)C(=O)[O-]

The same reaction in each source database:
- BiGG: Sodium [cytosol] + L-Tryptophan [cytosol] + L-Valine [extracellular] = L-Valine [cytosol] + Sodium [extracellular] + L-Tryptophan [extracellular]
- VMH: Sodium [extracellular] + L-tryptophan [extracellular] + L-valine [cytosol] => Sodium [cytosol] + L-tryptophan [cytosol] + L-valine [extracellular]

Names: Y+LAT2 Utilized transport

Source identifiers: BiGG r1758, VMH r1758
MetaNetX MNXR105685
